MNXR200587: reaction in the MetaNetX namespace

Reaction: L-alanine (MNXM1105732) + a [SufS L-cysteine desulfurase]-S-sulfanyl-L-cysteine (MNXM1563137) = a [SufS]-L-cysteine (MNXM1563136) + L-cysteine (MNXM738068)
Mass and charge balanced.
Compounds:
- L-alanine (MNXM1105732; chebi:57972), C3H7NO2, charge 0, SMILES C[C@H]([NH3+])C(=O)[O-]
- a [SufS L-cysteine desulfurase]-S-sulfanyl-L-cysteine (MNXM1563137; metacycM:SufS-L-cysteine-Persulfide), C3H5NOS2*2, charge 0, SMILES [*]N[C@@H](CSS)C([*])=O
- a [SufS]-L-cysteine (MNXM1563136; metacycM:SufS-L-cysteine), C3H5NOS*2, charge 0, SMILES [*]N[C@@H](CS)C([*])=O
- L-cysteine (MNXM738068; chebi:35235), C3H7NO2S, charge 0, SMILES [NH3+][C@@H](CS)C(=O)[O-]

The same reaction in each source database:
- MetaCyc RXN0-7438: L-cysteine + a [SufS]-L-cysteine => a [SufS L-cysteine desulfurase]-S-sulfanyl-L-cysteine + L-alanine
